A KEGG ortholog group

## Pathways
- Secondary bile acid biosynthesis (map00121)

## Functional classification
- Enzymes > 6. Ligases > 6.2  Forming carbon-sulfur bonds > 6.2.1  Acid-thiol ligases > 6.2.1.7  cholate---CoA ligase

Name of this ortholog: bile acid-coenzyme A ligase
KEGG ortholog K15868
Symbol: baiB
EC: 6.2.1.7

## Cross-references
- COG: COG0318
- GO: 0047747

## References
- Ridlon JM et al. Isolation and characterization of a bile acid inducible 7alpha-dehydroxylating operon in Clostridium hylemonae TN271. Anaerobe 16:137-46 (2010) doi:10.1016/j.anaerobe.2009.05.004
- Mallonee DH et al. The bile acid-inducible baiB gene from Eubacterium sp. strain VPI 12708 encodes a bile acid-coenzyme A ligase. J Bacteriol 174:2065-71 (1992) PMID:1551828
